Organism: Homo sapiens

Receptors in cell-cell communication lists:
CNTFR (Ciliary neurotrophic factor receptor subunit alpha): listed by CellTalkDB, ConnectomeDB2025, EMBRACE (via LIANA), Guide to Pharmacology (via LIANA), HPMR (via LIANA), LRdb, NicheNet v1, NicheNet v2, OmniPath ligrecextra, Qiao 2014, Ramilowski 2015, connectomeDB2020, iTALK; secreted ligand; literature supported; stimulation; PMID 10966616, 11294841, 11285233, 36930708
IL6ST (Interleukin-6 receptor subunit beta): listed by Baccin 2019 (via LIANA), CellTalkDB, ConnectomeDB2025, EMBRACE (via LIANA), Guide to Pharmacology (via LIANA), HPMR (via LIANA), LRdb, NicheNet v1, NicheNet v2, OmniPath ligrecextra, Ramilowski 2015, connectomeDB2020, iTALK; secreted ligand; literature supported; stimulation; PMID 10966616, 11285233, 9143707, 36930708
LIFR (Leukemia inhibitory factor receptor): listed by Baccin 2019 (via LIANA), CellTalkDB, ConnectomeDB2025, EMBRACE (via LIANA), Guide to Pharmacology (via LIANA), HPMR (via LIANA), LRdb, NicheNet v1, NicheNet v2, OmniPath ligrecextra, Ramilowski 2015, connectomeDB2020, iTALK; secreted ligand; literature supported; stimulation; PMID 10966616, 11285233, 36930708
CRLF1 (Cytokine receptor-like factor 1): listed by CellTalkDB, EMBRACE (via LIANA), HPMR (via LIANA), LIANA consensus, LRdb, NicheNet v1, NicheNet v2, OmniPath ligrecextra, Qiao 2014, Ramilowski 2015, connectomeDB2020, iTALK; secreted ligand; literature supported; stimulation; PMID 10966616, 16782820, 36930708
CNTFR+IL6ST+LIFR: listed by CellChatDB (via LIANA), CellPhoneDB (via LIANA), LIANA consensus, OmniPath ligrecextra
SORL1 (Sortilin-related receptor): listed by Cellinker (via LIANA), ConnectomeDB2025, LIANA consensus, NicheNet v2; PMID 26858303
CNTFR+LIFR+IL6ST: listed by CellChatDB v2, CellPhoneDB v5; LIFR signalling; secreted signaling; KEGG: hsa04060; ligand-receptor
ESR2 (Estrogen receptor beta): listed by NicheNet v1, Qiao 2014; predicted
BRD8 (Bromodomain-containing protein 8): listed by Qiao 2014
ESR1 (Estrogen receptor): listed by Qiao 2014
FIP1L1 (Pre-mRNA 3'-end-processing factor FIP1): listed by Qiao 2014
MED1 (Mediator of RNA polymerase II transcription subunit 1): listed by Qiao 2014
MED12 (Mediator of RNA polymerase II transcription subunit 12): listed by Qiao 2014
MED13 (Mediator of RNA polymerase II transcription subunit 13): listed by Qiao 2014
MED14 (Mediator of RNA polymerase II transcription subunit 14): listed by Qiao 2014
MED16 (Mediator of RNA polymerase II transcription subunit 16): listed by Qiao 2014
MED17 (Mediator of RNA polymerase II transcription subunit 17): listed by Qiao 2014
MED24 (Mediator of RNA polymerase II transcription subunit 24): listed by Qiao 2014
MED4 (Mediator of RNA polymerase II transcription subunit 4): listed by Qiao 2014
NCOA3 (Nuclear receptor coactivator 3): listed by Qiao 2014
RRBP1 (Ribosome-binding protein 1): listed by Qiao 2014

Ligand: CLCF1
Protein name: Cardiotrophin-like cytokine factor 1